rnf121 (ZFIN:ZDB-GENE-050809-3)
GO-CAM causal activity model. Organism: Danio rerio.

Annotated activities:
- rnf121 acts causally upstream of or within thigmotaxis [mutant phenotype: PMID 25691753]
- rnf121 acts causally upstream of or within regulation of ERAD pathway [mutant phenotype: PMID 25691753]
- rnf121 acts causally upstream of or within protein localization to plasma membrane [mutant phenotype: PMID 25691753]
- rnf121 acts causally upstream of or within neuronal action potential [mutant phenotype: PMID 25691753]